# CGB3+CGA
Organism: Homo sapiens

Receptors in cell-cell communication lists:
1. LHCGR (Lutropin-choriogonadotropic hormone receptor): listed by CellPhoneDB v5; Signaling by Choriogonadotropin; ligand-receptor